Organism: Homo sapiens

Receptors in cell-cell communication lists:
AGR2 (Anterior gradient protein 2 homolog): listed by CellTalkDB, LIANA consensus, LRdb, OmniPath ligrecextra, Ramilowski 2015, iTALK; putative; PMID 32140067, 12592373, 20888340

Ligand: LYPD3
Protein name: Ly6/PLAUR domain-containing protein 3